Organism: Thiobacillus denitrificans (strain ATCC 25259 / T1)

Sub-pathway: D-ribose 5-phosphate from D-ribulose 5-phosphate (non-oxidative stage)
Step 1 of 1: Ribose-5-phosphate isomerase A, gene rpiA (Tbd_2364), UniProt Q3SGD3, EC 5.3.1.6
  aldehydo-D-ribose 5-phosphate = D-ribulose 5-phosphate [RHEA:14657]
  Function: Catalyzes the reversible conversion of ribose-5-phosphate to ribulose 5-phosphate.
  Evidence for the pathway: by sequence model

Sub-pathway: D-glyceraldehyde 3-phosphate and beta-D-fructose 6-phosphate from D-ribose 5-phosphate and D-xylulose 5-phosphate (non-oxidative stage)
Step 2 of 3: Transaldolase, gene tal (Tbd_0665), UniProt Q3SL03, EC 2.2.1.2
  D-sedoheptulose 7-phosphate + D-glyceraldehyde 3-phosphate = D-erythrose 4-phosphate + beta-D-fructose 6-phosphate [RHEA:17053]
  Location: Cytoplasm
  Evidence for the pathway: by sequence model

Pathway: pentose phosphate pathway (carbohydrate degradation) in Thiobacillus denitrificans (strain ATCC 25259 / T1).
